Riboflavin biosynthesis in Shewanella sp. (strain W3-18-1)

Class: Cofactor biosynthesis

Sub-pathway: 2-hydroxy-3-oxobutyl phosphate from D-ribulose 5-phosphate
Step 1 of 1: 3,4-dihydroxy-2-butanone 4-phosphate synthase, gene ribB (Sputw3181_3938), UniProt A1RPZ7, EC 4.1.99.12
  D-ribulose 5-phosphate = (2S)-2-hydroxy-3-oxobutyl phosphate + formate + H(+) [RHEA:18457]
  Cofactors: Mg(2+), Mn(2+)
  Evidence for the pathway: by sequence model

Sub-pathway: 5-amino-6-(D-ribitylamino)uracil from GTP
Step 1 of 4: GTP cyclohydrolase-2, gene ribA (Sputw3181_2556), UniProt A1RL35, EC 3.5.4.25
  GTP + 4 H2O = 2,5-diamino-6-hydroxy-4-(5-phosphoribosylamino)-pyrimidine + formate + 2 phosphate + 3 H(+) [RHEA:23704]
  Cofactors: Zn(2+)
  Evidence for the pathway: by sequence model

Sub-pathway: riboflavin from 2-hydroxy-3-oxobutyl phosphate and 5-amino-6-(D-ribitylamino)uracil
Step 1 of 2: 6,7-dimethyl-8-ribityllumazine synthase, gene ribH (Sputw3181_1237), UniProt A1RHD5, EC 2.5.1.78
  (2S)-2-hydroxy-3-oxobutyl phosphate + 5-amino-6-(D-ribitylamino)uracil = 6,7-dimethyl-8-(1-D-ribityl)lumazine + phosphate + 2 H2O + H(+) [RHEA:26152]
  Evidence for the pathway: by sequence model
